Reaction: UDP-2,3-diacetamido-2,3-dideoxy-alpha-D-mannuronate <=> UDP-2,3-dideoxy-2-acetamido-3-acetamidino-alpha-D-mannuronic acid
KEGG reaction R12586

Equation
UDP-2,3-diacetamido-2,3-dideoxy-alpha-D-mannuronate <=> UDP-2,3-dideoxy-2-acetamido-3-acetamidino-alpha-D-mannuronic acid

Compounds
UDP-2,3-diacetamido-2,3-dideoxy-alpha-D-mannuronate (C19745, C19H28N4O18P2)
UDP-2,3-dideoxy-2-acetamido-3-acetamidino-alpha-D-mannuronic acid (C22246, C19H29N5O17P2)

Substrate-product pairs
UDP-2,3-diacetamido-2,3-dideoxy-alpha-D-mannuronate / UDP-2,3-dideoxy-2-acetamido-3-acetamidino-alpha-D-mannuronic acid (RC03553)

Pathways
Biosynthesis of various nucleotide sugars (map00541)
Metabolic pathways (map01100)
Biosynthesis of nucleotide sugars (map01250)

Orthologs
aminotransferase (wbpG, K24326)

Comment
unclear reaction
putative amidotransferase
